Major catabolic and anabolic pathways in mammalian cells
Metabolic host responses to infection by intracellular bacterial pathogens. Wolfgang Eisenreich, et al. Front Cell Infect Microbiol. 2013;3:24. PMC3705551, F2

Major catabolic and anabolic pathways in mammalian cells. Glucose uptake by the transporters GLUT or SGLT, glycolysis (GL, red arrows) and gluconeogenesis (GN; specific reactions marked by blue arrows); pentose-phosphate pathway (PPP; broken red arrows); tricarboxylic acid cycle (TCA; green circle); glutaminolysis (GLNLY, magenta arrows) and the associated TCA reactions. β-oxidation (β-Ox) and other catabolic reactions occurring in the mitochondrium and (mainly) in the cytosol are marked by black arrows. Anabolic reactions leading to amino acids, nucleotides, and lipids are indicated by broken thick black arrows. Also indicated are the reactions leading to NADH, NADPH, NAD, and ATP, respectively. Metabolites are marked in black and enzymes in blue. Abbreviations: HK, hexokinase; PFK, phosphofructokinase; FBP, fructose bisphosphatase; PK, pyruvate kinase; PDH, pyruvate dehydrogenase complex; PYC, pyruvate carboxylase; PCK, PEP-carboxylase; LDH, lactate dehydrogenase; CS, citrate synthase; ICD, isocitrate dehydrogenase; ACL, ATP-dependent citrate lyase; ME, malate enzyme; ETC, electron transfer chain for aerobic respiration (small red circle), consisting of complexes I–IV and of ATPase (complex V); small blue box: glutamine transporters SLC1A5 and ASCT2.

Automatic matches of the figure's words to Homo sapiens gene names (unchecked): LDHA, MAL, CS, CIT, SLC5A1
